Psma2 (proteasome 20S subunit alpha 2)
Rattus norvegicus, PhosphoSitePlus regulatory sites

Protein type: EC 3.4.25.1; Protease; Proteasome complex
UniProt: P17220

Modified sites with a known effect (1):
- Y121 phosphorylation: VASVMQEyTQSGGVR | domain Proteasome | function: intracellular localization | PMID 8794741
